Curated chemical-gene interactions, Comparative Toxicogenomics Database
Organism: organism not stated

Interactions in context:
- ABCC12 affects the susceptibility to the compound (PMID 18466103)

Compound: Flucytosine (MeSH D005437)
